MNXR185154: reaction in the MetaNetX namespace

Reaction: 26-hydroxycholesterol (MNXM1363871) + 2 Oxidized-ferredoxins (MNXM588581) + H2O (WATER) = 2 H(+) (MNXM1) + 2 Reduced-ferredoxins (MNXM681091) + cholesterol (MNXM726122) + O2 (MNXM735438)
Mass and charge balanced.

The same reaction in each source database:
- ModelSEED rxn43443: O2 + 2 H+ + Cholesterol + 2 Reduced-ferredoxins = H2O + 26-Hydroxycholesterol + 2 Oxidized-ferredoxins
